A glycan

## Properties
  Mass: 1445.4 (Asn)
  Composition: (GlcNAc)4 (LFuc)1 (Man)3 (Asn)1

## Reactions
  GDP-L-fucose + G00015 <=> GDP + this glycan (R05988, EC 2.4.1.68)
  2 UDP-D-galactose + this glycan <=> 2 UDP + G00017 (R05989, EC 2.4.1.38)

## Pathways
  N-Glycan biosynthesis (map00510)
  Various types of N-glycan biosynthesis (map00513)
  Metabolic pathways (map01100)

## Modules
  N-glycan biosynthesis, complex type (M00075)

## Orthologs
  glycoprotein 6-alpha-L-fucosyltransferase [EC:2.4.1.68] (K00717)

Name of this glycan: Core fucose
KEGG glycan G00016
Also called: (GlcNAc)4 (LFuc)1 (Man)3 (Asn)1

## Cross-references
  CCSD:  1570 1571 7158 7778 7779 7780 7782 7783 7785 7786 11920 12791
  20455 33018 35219 45820 46611
  GlycomeDB: 2620
  JCGGDB: JCGG-STR017422

## References
  Dell A et al. Structural analysis of the oligosaccharides derived from glycodelin, a human glycoprotein with potent immunosuppressive and contraceptive activities. J Biol Chem 270:24116-26 (1995) PMID:7592613
  Mandal TK and Mukhopadhyay C. Effect of glycosylation on structure and dynamics of MHC class I glycoprotein: a molecular dynamics study. PMID:11343276
  Ikeda K et al. Localization of N-linked carbohydrate chains in glycoprotein ZPA of the bovine egg zona pellucida. Eur J Biochem 269:4257-66 (2002) PMID:12199704
  Kotra LP et al. N-Glycosylation pattern of the zymogenic form of human matrix metalloproteinase-9. Bioorg Chem 30:356-70 (2002) PMID:12485595
  Noda K et al. Relationship between elevated FX expression and increased production of GDP-L-fucose, a common donor substrate for fucosylation in human hepatocellular carcinoma and hepatoma cell lines. Cancer Res 63:6282-9 (2003) PMID:14559815
